E-selectin–mediated slow rolling
E-selectin engages PSGL-1 and CD44 through a common signaling pathway to induce integrin αLβ2-mediated slow leukocyte rolling. Tadayuki Yago, et al. Blood. 2010 Jul 22;116(3):485-494. PMC2913455, Figure 7

Model for E-selectin–mediated slow rolling. The circled numbers represent new signaling components identified in this paper. Neutrophils rolling on E-selectin engage both CD44 and PSGL-1 to initiate signaling through a common pathway that requires lipid rafts, the cytoplasmic domain of PSGL-1, all 3 SFKs, the ITAM adaptors DAP12 and FcRγ, the Tec kinase Btk, and p38. This signaling cascade activates integrin leukocyte function-associated antigen 1 (LFA-1) to a conformation that enables slow rolling but not arrest on ICAM-1. PSGL-1 and CD44 may not be located in the same raft domains as depicted in the figure.

Automatic matches of the figure's words to Homo sapiens gene names (unchecked): BTK, SYK, LYN, FGR, HCK, CD44, ICAM1
